Automatic matches of the figure's words to Homo sapiens gene names (unchecked): CTNNB1, YY1, HIF1A

Caption: Notch canonical and non-canonical signaling. Notch signaling via the canonical pathway is on the left portion of the figure. Membrane-bound Notch receptor is activated by binding with ligand on a neighboring cell, which results in cleavage by ADAM metalloproteases, followed by cleavage with γ-secretase. These cleavage events release the NICD, which then enters the nucleus to affect the gene transcription. The non-canonical signaling pathway is on the right portion of the figure and illustrates that non-canonical signaling may occur either in the presence or absence of ligand. Further, the signaling may occur via the membrane-bound, uncleaved Notch receptor or via the NICD. Non-canonical Notch signaling is independent of CSL and allows for interaction with PI3K/AKT/mTORC2, Wnt/β-catenin, IKKα/β, NFκB, YY1, and HIF1α pathways at the cytoplasmic and/or nuclear level. Abbreviations: ADAM, a disintegrin and metalloprotease; NEXT, Notch extracellular truncation; NICD, Notch intracellular domain; Co-R, corepressor; Co-A, coactivator.
Paper: Notch Signaling in Neuroendocrine Tumors. Judy S. Crabtree, et al. Front Oncol. 2016;6:94. PMC4830836, F1
Pathway figure: Notch canonical and non-canonical signaling
